nicotinate phosphoribosyltransferase (Nicotinate phosphoribosyltransferase, pncB, UniProt P18133)

Organism: Escherichia coli K-12
EC: 6.3.4.21

Reactions catalysed:
Nicotinic acid + Water + Adenosine triphosphate + Phosphoribosyl pyrophosphate => Phosphate + Adenosine diphosphate + Pyrophosphate + nicotinate β-D-ribonucleotide

Function:
Involved in nicotinate phosphoribosyltransferase activity. Nicotinate D-ribonucleotide + diphosphate = nicotinate + 5-phospho-alpha-D-ribose 1-diphosphate.